TAB1 (TGF-beta activated kinase 1/MAP3K7 binding protein 1)
Signalling relations curated in SPIKE. Organism: Homo sapiens.

- Member of: Tabs (family); Viral dsRNA:TLR3:TRIF:TRAF6:TAK1:TAB1:TAB2 Complex (complex)
- Downstream: TAB1 activates (+) MAP3K7 by physical interaction [Brown 2005, PMID 16289117]
- Downstream: TAB1 activates (+) the regulation of MAP3K7 by MAP3K7 by physical interaction, acting on MAP3K7 [Li 2010, PMID 19775907]
- Interacts with: HSPA1L (Y2H) [PMID 14743216, 17145710]; HSPA8 (Y2H) [PMID 14743216, 17145710]; HSPA6 (Y2H) [PMID 14743216, 17145710]; ADGRG6 [PMID 14743216]; DNAJC7 (Y2H) [PMID 14743216, 17145710]; HSPA1A (Y2H) [PMID 14743216, 17145710]; SNAP91 [PMID 14743216]; TUBB4A (IP) [PMID 14743216]; HSPA5 (Y2H) [PMID 14743216, 17145710]; HSPA9 (Y2H) [PMID 14743216, 17145710]; HSP90AA1 (Y2H) [PMID 14743216, 17145710]; UBC [PMID 16845370]; CALM3 (IP) [PMID 14743216]; TUBB2B (Y2H) [PMID 14743216, 17145710]; IRAK1 (Y2H) [PMID 14743216, 17145710]; HSP90AB1 [PMID 14743216]; TUBB [PMID 14743216]; RUVBL1 (Y2H) [PMID 14743216, 17145710]; HSPA4 (Y2H) [PMID 14743216, 17145710]; DNAJA1 (Y2H) [PMID 14743216, 17145710]; TAB1 [PMID 14743216]; TAB1 [PMID 14743216]; TRAF2 (Y2H) [PMID 14743216, 17145710]; TRAF6 (Y2H) [PMID 17145710]; MAP3K7 (Y2H) [PMID 14743216, 17145710, 17560374]
- Interacts with: TAB2 (Y2H) [PMID 14743216, 17145710]; HSPA4L (Y2H) [PMID 14743216, 17145710]; TUBA3C (Y2H) [PMID 14743216, 17145710]; MAPK14 (Y2H) [PMID 11847341]